Vascular diseases: the roles of miR-21/miR-21-3p in ECs and VSMCs
The Cell Type–Specific Functions of miR-21 in Cardiovascular Diseases. Beibei Dai, et al. Front Genet. 2020;11:563166. PMC7714932, F4

Vascular diseases: the roles of miR-21/miR-21-3p in ECs and VSMCs. Reported major signals in ECs. Brown lines: miR-21 represses RhoB to reduce migration. Purple lines: miR-21 downregulates PPARα and activates AP-1 to accelerate inflammatory response. Pink lines: miR-21 blocks PTEN and activates the PI3K/AKT/eNOS pathway to enhance NO level and decrease apoptosis. Reported major signals in VSMCs. Red lines: in neointima formation, PDGF-induced miR-21 inhibits PTEN to induce proliferation. Brown line: in arteriosclerosis obliterans, HIF-1α-induced miR-21 downregulates TPM1 to induce proliferation and migration. Pink line: TGF-β/BMP-induced miR-21 downregulates the PDCD4/AP1 pathway to promote differentiation. Green line: in hypertension, the amlodipine-activated AKT2/SP1 pathway to induce miR-21 and upregulated miR-21 downregulates the PDCD4/AP1 pathway to promote differentiation. Yellow line: in hypertension, miR-21-3p suppresses ADRA2B to reduce proliferation.

Candidate Homo sapiens genes, from OCR of the figure and alias matching: TPM1, PTEN, PDCD4, ADRA2B, SP1, RHOB, PPARA
